ZNF197: innate immunity interactions
Curated in InnateDB. Organism: Homo sapiens.

- ZNF397 interacts with ZNF197 (physical association). anti tag coimmunoprecipitation, epithelial cell, embryonic kidney cell line, PMID 26186194
- ZNF434 interacts with ZNF197 (physical association). anti tag coimmunoprecipitation, epithelial cell, embryonic kidney cell line, PMID 26186194
- ZSCAN20 interacts with ZNF197 (physical association). anti tag coimmunoprecipitation, epithelial cell, embryonic kidney cell line, PMID 26186194